# Imidazole antifungal
KEGG drug group DG01883

Class
Antifungal

Members
D00282  Clotrimazole (JP19/USP/INN)  <JP/US>
Miconazole
D00416  Miconazole (JP19/USP/INN)  <JP/US>
D00882  Miconazole nitrate (JP19/USP)  <JP/US>
Econazole
D03936  Econazole (USAN/INN)
D00881  Econazole nitrate (JAN/USP)  <US>
Chlormidazole
D02557  Chlormidazole (INN)
D07676  Chlormidazole hydrochloride
Isoconazole
D04624  Isoconazole (USAN/INN)
D01480  Isoconazole nitrate (JAN)  <JP>
D00372  Thiabendazole (USP); Tiabendazole (JAN/INN)
D00890  Tioconazole (JAN/USP/INN)
D00351  Ketoconazole (JP19/USP)  <JP/US>
Sulconazole
D08535  Sulconazole (INN)
D00886  Sulconazole nitrate (JAN/USP)  <JP/US>
D01775  Bifonazole (JP19/USAN/INN)  <JP>
Oxiconazole
D08313  Oxiconazole (INN)
D00885  Oxiconazole nitrate (JAN/USAN)  <JP/US>
Fenticonazole
D02582  Fenticonazole (INN)
D02583  Fenticonazole nitrate (USAN)
Omoconazole
D08296  Omoconazole (INN)
D01664  Omoconazole nitrate (JAN/USAN)
Sertaconazole
D06883  Sertaconazole (INN)
D08510  Sertaconazole nitrate  <US>
D07193  Flutrimazole (INN)
Eberconazole
D07882  Eberconazole (INN)
D07884  Eberconazole nitrate
D01980  Luliconazole (JAN/USAN/INN)  <JP/US>
D01620  Neticonazole hydrochloride (JAN)  <JP>
D01092  Lanoconazole (JP19/INN)  <JP>
Butoconazole
D07598  Butoconazole (INN)
D00880  Butoconazole nitrate (USP)  <US>
Croconazole
D07752  Croconazole (INN)
D02169  Croconazole hydrochloride (JP19)
D02584  Aliconazole (INN)
D03526  Cisconazole (USAN/INN)
D03883  Doconazole (USAN/INN)
D03997  Enilconazole (USAN/INN)
D05268  Orconazole nitrate (USAN)
D05367  Parconazole hydrochloride (USAN)
D06373  Zinoconazole hydrochloride (USAN)
